Pathway: glutathione biosynthesis
Organism: Salmonella choleraesuis (strain SC-B67)

Class: Sulfur metabolism

Sub-pathway: glutathione from L-cysteine and L-glutamate
Step 1 of 2: Glutamate--cysteine ligase, gene gshA (SCH_2753), UniProt Q57KV3, EC 6.3.2.2
  L-cysteine + L-glutamate + ATP = gamma-L-glutamyl-L-cysteine + ADP + phosphate + H(+) [RHEA:13285]
  Evidence for the pathway: by sequence model
